Listeria monocytogenes 10403S: enzymatic reactions outside pathways, EC 1.17

Source: 10403s_RastCyc

Reactions:
- a 2'-deoxyribonucleoside 5'-diphosphate + an oxidized thioredoxin + H2O <=> a ribonucleoside diphosphate + a reduced thioredoxin (EC 1.17.4.1; RIBONUCLEOSIDE-DIP-REDUCTI-RXN)
   enzyme: Ribonucleotide reductase of class Ia (aerobic), beta subunit (EC 1.17.4.1), encoded by LMRG_01678
   enzyme: Ribonucleotide reductase of class Ia (aerobic), alpha subunit (EC 1.17.4.1), encoded by LMRG_01677
- a deoxyribonucleoside triphosphate + an oxidized thioredoxin + H2O <=> a ribonucleoside triphosphate + a reduced thioredoxin (EC 1.17.4.2; 1.17.4.2-RXN)
   enzyme: Ribonucleotide reductase of class III (anaerobic), large subunit (EC 1.17.4.2), encoded by LMRG_02596
